Gbp7: innate immunity interactions
Curated in InnateDB. Organism: Mus musculus.

- Atg4b interacts with Gbp7 (physical association). affinity chromatography technology, PMID 21551061; anti tag coimmunoprecipitation, epithelial cell, cervical cancer cell line, PMID 21551061
- Complex of 3 interactors (physical association). pull down, PMID 21551061; anti tag coimmunoprecipitation, macrophage, ascites, PMID 21551061
- Fbxo22 interacts with Gbp7 (physical association). tandem affinity purification, PMID 21551061
- Gbp7 interacts with Ncf1 (physical association). anti tag coimmunoprecipitation, macrophage, ascites, PMID 21551061
- Gbp7 interacts with Ncf2 (physical association). anti tag coimmunoprecipitation, macrophage, ascites, PMID 21551061
- Ncf4 interacts with Gbp7 (physical association). anti tag coimmunoprecipitation, macrophage, ascites, PMID 21551061
- Stat4 interacts with Gbp7 (transcriptional regulation; Gbp7 dna). chromatin immunoprecipitation array, CD4-positive helper T cell, PMID 19710469